Type: small molecule
Organism: Homo sapiens

Curated causal relations that act on it:
NOS2 (Nitric oxide synthase, inducible) up-regulates [this small molecule] (indirect).
  Evidence (PMID 7537672; Homo sapiens): Activation with lipopolysaccharide induces macrophages to produce the enzymes arginase and nitric oxide (NO) synthase. Both enzymes use as a substrate the ammino acid L-arginine, which can be either hydrolyzed by arginase to urea and ornithine or oxidized by NO synthase to NO and citrulline

Regulated entity: L-citrulline
Identifier: CID:9750